MNXR130960: 3(or 17)beta-hydroxysteroid dehydrogenase

Reaction: NADH (MNXM10) + 3-oxohexobarbital (MNXM36760) = alpha-3-Hydroxyhexobarbital (MNXM166936) + NAD(+) (MNXM8)
Not balanced or not checked.
EC numbers: 1.1.1.51 (3(or 17)beta-hydroxysteroid dehydrogenase)

The same reaction in each source database:
- SABIO-RK 11967: NAD+ + alpha-3-Hydroxyhexobarbital = NADH + H+ + 3-Oxohexobarbital
